a (4S)-2,3-dehydroflavan-3,4-diol + H(+) = a 4-H-anthocyanidin with a 3-hydroxy group + H2O
Rhea reaction RHEA:54440

Left side:
- a (4S)-2,3-dehydroflavan-3,4-diol [(4S)-2,3-dehydroflavan-3,4-diol(1−)]: CHEBI:138178; formula C15H2O3R9, charge -1; SMILES *c1c(*)c(*)c(C2=C([O-])[C@@H](O)c3c(*)c(*)c(*)c(*)c3O2)c(*)c1*
- H(+) [hydron]: CHEBI:15378; formula H, charge 1; SMILES [H+]
Right side:
- a 4-H-anthocyanidin with a 3-hydroxy group [4-unsubstituted 3-hydroxyanthocyanidin betaine]: CHEBI:138177; formula C15HO2R9, charge 0; SMILES *c1c(*)c(*)c(-c2[o+]c3c(*)c(*)c(*)c(*)c3cc2[O-])c(*)c1*
- H2O [water]: CHEBI:15377; formula H2O, charge 0; SMILES O
Reaction SMILES (left to right): *C1=C(*)C(*)=C(/C2=C(\[O-])[C@@H](O)C3=C(*)C(*)=C(*)C(*)=C3O2)C(*)=C1*.[H+]>>*C1=C(*)C(*)=C(C2=[O+]C3=C(*)\C(*)=C(*)/C(*)=C\3C=C2[O-])C(*)=C1*.[H]O[H]
Status: approved, chemically balanced.
Cross-references: MetaCyc RXN-18349
Comment: RHEA:54440 part of RHEA:54432

Literature: PMID:11796114
